Curated chemical-gene interactions, Comparative Toxicogenomics Database
Organism: Homo sapiens

Interactions in context:
- the compound binds to and results in increased activity of ESR1 protein (PMID 27633901)
- the compound binds to and results in decreased activity of ESR2 protein (PMID 27633901)

Compound: methyl palmitate (MeSH C019012)
